A lipid-related gene of Saccharomyces cerevisiae S288c (LIPID MAPS Proteome Database).

EC Number: 6.4.1.2
Catalytic Activity: ATP + acetyl-CoA + HCO(3)(-) = ADP + phosphate + malonyl-CoA.
Catalytic Activity: ATP + biotin-[carboxyl-carrier-protein] + CO(2) = ADP + phosphate + carboxy-biotin-[carboxyl-carrier- protein].
Cofactor: Name=Mn(2+); Xref=ChEBI:CHEBI:29035; Evidence={ECO:0000250}; Note=Binds 2 manganese ions per subunit. {ECO:0000250};
Cofactor: Name=biotin; Xref=ChEBI:CHEBI:57586; Evidence={ECO:0000250}; Note=Biotin. {ECO:0000250};
Enzyme Regulation: By phosphorylation. The catalytic activity is inhibited by soraphen A, a polyketide isolated from the myxobacterium Sorangium cellulosum and a potent inhibitor of fungal growth. {ECO:0000269 PubMed:7916271}.
Function: Carries out three functions: biotin carboxyl carrier protein, biotin carboxylase and carboxyltransferase. Involved in the synthesis of very-long-chain fatty acid synthesis which is required to maintain a functional nuclear envelope. Required for acylation and vacuolar membrane association of VAC8 which is necessary to maintain a normal morphology of the vacuole. {ECO:0000269 PubMed:10757783, ECO:0000269 PubMed:12730220, ECO:0000269 PubMed:6103540, ECO:0000269 PubMed:6108218, ECO:0000269 PubMed:8943372}.
Induction: Repressed in presence of fatty acids. Repressed 3-fold by lipid precursors, inositol and choline, and also controlled by regulatory factors INO2, INO4 and OPI1. {ECO:0000269 PubMed:1359536, ECO:0000269 PubMed:8098706, ECO:0000269 PubMed:8127678}.
Pathway: Lipid metabolism; malonyl-CoA biosynthesis; malonyl-CoA from acetyl-CoA: step 1/1.
Similarity: Contains 1 ATP-grasp domain. {ECO:0000255 PROSITE- ProRule:PRU00409}.
Similarity: Contains 1 biotin carboxylation domain. {ECO:0000305}.
Similarity: Contains 1 biotinyl-binding domain. {ECO:0000255 PROSITE-ProRule:PRU01066, ECO:0000305}.
Similarity: Contains 1 carboxyltransferase domain. {ECO:0000305}.
Subcellular Location: Cytoplasm. Endoplasmic reticulum membrane; Peripheral membrane protein; Cytoplasmic side.
Subunit: Homodimer. {ECO:0000269 PubMed:12663926, ECO:0000269 PubMed:15079078, ECO:0000269 PubMed:15610732}.
KEGG pathways: Fatty acid biosynthesis; Pyruvate metabolism
GO function: ATP binding (IEA); acetyl-CoA carboxylase activity (IMP); biotin carboxylase activity (IMP); metal ion binding (IEA)
GO process: long-chain fatty acid biosynthetic process (IMP); malonyl-CoA biosynthetic process (IEA); nuclear envelope organization (TAS); protein import into nucleus (IMP)
GO component: endoplasmic reticulum membrane (IDA)
Domains: ATP-grasp fold; ATP-grasp fold, subdomain 1; ATP-grasp fold, subdomain 2; Acetyl-CoA carboxylase, central domain; Acetyl-coenzyme A carboxyltransferase, C-terminal; Acetyl-coenzyme A carboxyltransferase, N-terminal; Biotin carboxylase, C-terminal; Biotin carboxylation domain; Biotin-binding site; Biotin/lipoyl attachment; Carbamoyl-phosphate synthase, large subunit, N-terminal; Carbamoyl-phosphate synthetase large subunit-like, ATP-binding domain; Carboxyl transferase; ClpP/crotonase-like domain; Pre-ATP-grasp domain; Rudiment single hybrid motif; Single hybrid motif

The entry described above is ACC1, acetyl-CoA carboxylase ACC1 (Saccharomyces cerevisiae S288c).